A drug

[Properties]
  Formula: C29H33ClFNO4
  Exact mass: 513.2082
  Mol weight: 514.02

[Efficacy]
  Osteoporosis agent

Name of this drug: Encaleret (USAN)
KEGG drug D10068

[Comment]
  Treatment of osteoporosis

[Cross-references]
  CAS: 787583-71-5
  PubChem: 135626788
  LigandBox: D10068
